Organisms with evidence: Salvia splendens, Perilla frutescens
Source: PlantCyc 17.0

Reaction steps:
1. pelargonidin-3-O-β-D-glucoside + UDP-α-D-glucose => pelargonin + UDP (EC 2.4.1)
   enzyme: anthocyanin 5-O-glucosyltransferase [Perilla frutescens], encoded by PF3R4; inhibited by p-chloromercuribenzoate
   enzyme: anthocyanin 5-O-glucosyltransferase [Glandularia x hybrida], encoded by HGT8; inhibited by p-chloromercuribenzoate
2. pelargonidin-3-O-β-D-glucoside + (E)-caffeoyl-CoA => pelargonidin 3-O-β-D-caffeoylglucoside + pelargonidin 3-O-β-D-caffeoylglucoside + coenzyme A (EC 2.3.1)
   enzyme: anthocyanin 3-aromatic acyltransferase [Perilla frutescens], encoded by PfAT208; inhibited by Al3+, p-chloromercuribenzoate, diethylpyrocarbonate, N-ethylmaleimide, Zn2+; evidence: PMID 10845463. Note: Anthocyanidin 3-O-glucoside 6''-O-acyltransferase (3AT) has been partially purified and characterized from the red leaves of Perilla frutescens, which accumulate malonylshisonin. A part of the AT208 gene was amplified from Perilla frutescens cDNA library using degenerate primers based on conserved amino acid sequences in anthocyanin aromatic acyltransferases, and used to identify a cDNA clone. The cDNA was recombinantly expressed in Escherichia coli and purified. The recombinant enzyme catalyzed the 3-acylation of both anthocyanidin 3- glucosides and anthocyanidin 3,5-diglucosides using trans-caffeoyl-CoA and 4-coumaroyl-CoA as acyl donors. The purified enzyme from Perilla frutescens leaves prefers the monoglucosylated anthocyanins over the diglucosylated anthocyanins with only little regard to the number of hydroxyl groups on the B-ring. The enzyme was significantly inhibited after applying diethylpyrocarbonate and N-ethylmaleimide to the incubation, indicating that histidine and cysteine residues are important for the activity.
   enzyme: pelargonidin 3-O-glucoside 6''-O-caffeoyltransferase [Matthiola incana], gene not recorded (protein anthocyanidin glucoside 6''-O-acyltransferase); inhibited by copper sulfate, zinc dichloride, p-chloromercuribenzoate, calcium chloride, iron(II) sulfate. Note: The enzymatic activity of an anthocyanidin 3-O-glucoside and 3-O-sambubioside 6''-O-acyltransferase was detected in petals of Matthiola incana in genetic lines possessing the wildtype allele u+. The protein was extracted from petals of Matthiola incana (genetic line 06) and subjected to biochemical assays. It could be shown that the anthocyanidin 3-O-glucoside/3-O-sambubioside 6''-O-acyltransferase catalyzed the transfer of either 4-coumarate or trans-caffeate from the corresponding acyl-CoA donors to the 6''-position of the 3-O-glucose moiety of either pelargonidin-3-O-β-D-glucoside or cyanidin-3-O-β-D-glucoside, forming pelargonidin 3-O-β-D-p-coumaroylglucoside, pelargonidin 3-O-β-D-caffeoylglucoside and cyanidin 3-O-β-D-p-coumaroylglucoside and cyanidin 3-O-β-D-caffeoylglucoside, respectively. In addition and with comparable efficiency anthocyanidin 3-O-sambubioside, i.e. pelargonidin 3-O-β-D-sambubioside and cyanidin 3-O-β-D-sambubioside were accepted as substrates yielding pelargonidin 3-O-β-D-(p-coumaroyl)-sambubioside, pelargonidin 3-O-β-D-(caffeoyl)-sambubioside and cyanidin 3-O-β-D-(p-coumaroyl)-sambubioside and cyanidin 3-O-β-D-(caffeoyl)-sambubioside, respectively. In contrast, anthocyanidin 3,5-diglucoside or anthocyanidin 3-O-sambubioside 5-O-glucoside were not accepted as substrates. The molecular function of the anthocyanidin 3-O-glucoside and 3-O-sambubioside 6''-O-acyltransferase was supported by the observation that only genetic lines of Matthiola incana bearing the u+u+ wild type allele expressed acyltransferase activity and accumulated the corresponding acylated anthocyanidin 3-O-glucoside and - 3O-sambubioside in the flowers. The acyltransferase activity coincided with the accumulation pattern of the acylated anthocyanidine glucosides and reached its maximum between stage 4 (petals unrolled but not unfolded) and stage 5 (petals open).
3. UDP-α-D-glucose + pelargonidin 3-O-β-D-caffeoylglucoside => bisdemalonylsalvianin + UDP (EC 2.4.1)
   no enzyme is linked to this step in the database
4. pelargonin + (E)-caffeoyl-CoA => bisdemalonylsalvianin + coenzyme A (EC 2.3.1)
   enzyme: anthocyanin 3-aromatic acyltransferase [Perilla frutescens], encoded by PfAT208; inhibited by Zn2+, p-chloromercuribenzoate, N-ethylmaleimide, Al3+, diethylpyrocarbonate; evidence: PMID 10845463. Note: Anthocyanidin 3-O-glucoside 6''-O-acyltransferase (3AT) has been partially purified and characterized from the red leaves of Perilla frutescens, which accumulate malonylshisonin. A part of the AT208 gene was amplified from Perilla frutescens cDNA library using degenerate primers based on conserved amino acid sequences in anthocyanin aromatic acyltransferases, and used to identify a cDNA clone. The cDNA was recombinantly expressed in Escherichia coli and purified. The recombinant enzyme catalyzed the 3-acylation of both anthocyanidin 3- glucosides and anthocyanidin 3,5-diglucosides using trans-caffeoyl-CoA and 4-coumaroyl-CoA as acyl donors. The purified enzyme from Perilla frutescens leaves prefers the monoglucosylated anthocyanins over the diglucosylated anthocyanins with only little regard to the number of hydroxyl groups on the B-ring. The enzyme was significantly inhibited after applying diethylpyrocarbonate and N-ethylmaleimide to the incubation, indicating that histidine and cysteine residues are important for the activity.
   follows step 1
5. bisdemalonylsalvianin + malonyl-CoA => coenzyme A + monodemalonylsalvianin (EC 2.3.1.172)
   enzyme: anthocyanin 5-O-glucoside-6'''-O-malonyltransferase [Salvia splendens], encoded by Ss5MaT1; inhibited by Hg2+, N-ethylmaleimide, caffeate (competitive), Cu2+, diethylpyrocarbonate, 4-coumarate (competitive), acetyl-CoA
   follows step 3
6. monodemalonylsalvianin + malonyl-CoA => salvianin + coenzyme A (EC 2.3.1.214)
   enzyme: anthocyanin 5-O-glucoside-4'''-O-malonyltransferase [Salvia splendens], encoded by Ss5MaT2; inhibited by acetyl-CoA, coenzyme A, caffeate, Zn2+, N-ethylmaleimide, Cu2+, Cd2+, diethylpyrocarbonate, bisdemalonylsalvianin, Hg2+

Genes (5): PF3R4, HGT8, PfAT208, Ss5MaT1, Ss5MaT2

Pathway name: salvianin biosynthesis

Identifier: PWY-5268
Pathway class: Anthocyanin Biosynthesis
Part of: superpathway of anthocyanin biosynthesis (from pelargonidin 3-O-glucoside)
Linked pathways: pelargonin -> pelargonidin conjugates biosynthesis
Expected taxonomic range: Magnoliopsida
References: PMID 11809447, 10066805, 10845463, 11598135, 15165190, 16616872, 9681034, 12578391, 10712525

Summary:
General background: Polyacylated anthocyanins are widespread among flowering plants as exemplified by salvianin (this pathway) and malonylshisonin (shisonin biosynthesis) found in Labiatae and cyanidin 3-O-(3'',6''-O-dimalonyl-β-glucopyranoside) detected in the Asteraceae. Salvianin, the predominant anthocyanin causing the scarlet flower coloration of Salvia splendens has two malonyl groups linked to the 4" and 6"-hydroxyl groups of the 5-glucosyl moiety [PMID 11809447]. Its biosynthesis represents a species-specific variety of the decoration of pelargonin (compare pelargonidin conjugates biosynthesis) that involves glucosylation and aromatic and aliphatic acylation to increase stability, solubility and color variation of the chromophoric anthocyanins [PMID 10066805] [PMID 10845463]. The varying flower coloration of Salvia has been investigated and found to be dependent on the distribution of anthocyanins, more precisely the backbone compounds that formed those anthocyanins. Red to pink-coloured flowers contained pelargonidin derived anthocyanins whereas blue and violet flowers were composed of delphinidin and cyanidin building blocks, respectively [PMID 11809447]. About the pathway: Pelargonidin 3-O-β-D-glucoside represents the starting compound that is stepwise converted into bisdemalonylsalvianin, the precursor for the aliphatic acylation with malonyl-CoA. Those reactions involve 5-O-glucosylation [PMID 10066805] and 3-aromatic acylation with caffeic acid [PMID 10845463] which may proceed via two parallel pathway branches. The exact metabolic succession is not known and possibly will depend on the species involved. Bisdemalonylsalvianin is further malonylated twice on its 5-O-glucosidic moiety which is carried out by two different regio-specific malonyltransferases [PMID 11598135] [PMID 15165190]. Both acyltransferases belong to the BAHD group [PMID 16616872] that constitutes a large family of acyl CoA-utilizing enzymes of high catalytic versatility which often includes numerous homologs of unknown biochemical functions [PMID 10712525]. Although acetyltransferases show low similarities with each other they possess highly conserved sequences indicating the evolvement from a common ancestral gene [PMID 9681034]. The reaction mechanism of the first enzyme, i.e. malonyl-CoA: anthocyanin 5-O-glucoside-6'''-O-malonyltransferase (Ss5MaT1) producing monodemalonylsalvianin has been studied in detail revealing a ternary complex mechanism where both substrates and the enzyme must form a complex before catalysis can take place [PMID 12578391]. The second malonylation forming salvianin is catalyzed by malonyl CoA: anthocyanin 5-O-glucoside-4'''-O-malonyltransferase (Ss5MaT2), an enzyme that despite its close substrate similarity evolved from a different branch of the BAHD family [PMID 15165190]. This enzyme is more related to acetyl-CoA:benzylalcohol acetyltransferase (BEAT) and thus differs from Ss5MaT1 associated with the anthocyanin acyltransferase (AAT) family.
